CAMSAP1 (Homo sapiens): relations recorded in Comparative Toxicogenomics Database
Pathway Commons computed the links between genes from records about chemicals. Many just mean that two genes share a chemical or a treatment in the cited papers.

CAMSAP1 has its expression controlled by INS [PMID 28628672]; NOG [PMID 27188386].
CAMSAP1 has its state changed by CXCL8 [PMID 25435355, 28238931]; HSPA1A [PMID 25435355, 31730894].
CAMSAP1 is affected by 17beta-estradiol [PMID 22574217, 23019147, 31614463]; 2-methylcholine [PMID 21179406]; 3-isobutyl-1-methyl-7H-xanthine [PMID 28628672]; Arsenic [PMID 25304211]; FR900359 [PMID 37730182]; N(alpha)-methyl-L-tryptophan [PMID 31054353]; N,N,N',N'-tetrakis(2-pyridylmethyl)ethylenediamine [PMID 12756304]; acrolein [PMID 32699268]; aflatoxin B1 [PMID 27153756, 30157460]; alpha-pinene [PMID 32699268]; arsenite(3-) [PMID 23974009]; atrazine [PMID 22378314]; benzo[a]pyrene [PMID 20064835, 25435355]; benzo[a]pyrene diol epoxide I [PMID 19150397]; bisphenol F [PMID 28628672]; butanal [PMID 26079696]; caffeine [PMID 35688186]; cobalt dichloride [PMID 19320972, 19376846]; coumarin [PMID 35688186]; cyclosporin A [PMID 20106945, 25562108]; dexamethasone [PMID 28628672]; dicrotophos [PMID 28302478]; dorsomorphin [PMID 27188386]; fulvestrant [PMID 31601247]; indometacin [PMID 28628672].
CAMSAP1 is affected by lead(0) [PMID 19921347]; methylmercury chloride [PMID 28001369]; ozone [PMID 32699268]; paracetamol [PMID 29067470]; sunitinib [PMID 31533062]; valproic acid [PMID 23179753, 24935251, 25979313, 26272509, 27188386, 29154799]; volatile organic compound [PMID 32699268]; zoledronic acid [PMID 28871336].